Reaction: ethanol (MNXM1108092) + H(+) (MNXM1) + pentanoate (MNXM3382) = Ethyl pentanoate (MNXM125539) + H2O (WATER)
Mass and charge balanced.

The same reaction in each source database:
- SABIO-RK: H2O + Ethyl pentanoate = Ethanol + Pentanoate

Names: carboxylesterase; arylesterase
EC numbers: 3.1.1.1 (carboxylesterase); 3.1.1.2 (arylesterase)
Source identifiers: SABIO-RK 10545
MetaNetX MNXR129819
